RHEA:59008: salicylaldehyde + O2 + H2O = salicylate + H2O2 + H(+)

Left side:
- salicylaldehyde: CHEBI:16008; formula C7H6O2, charge 0; SMILES O=Cc1ccccc1O
- O2 [dioxygen]: CHEBI:15379; formula O2, charge 0; SMILES O=O
- H2O [water]: CHEBI:15377; formula H2O, charge 0; SMILES O
Right side:
- salicylate: CHEBI:30762; formula C7H5O3, charge -1; SMILES O=C([O-])c1ccccc1O
- H2O2 [hydrogen peroxide]: CHEBI:16240; formula H2O2, charge 0; SMILES OO
- H(+) [hydron]: CHEBI:15378; formula H, charge 1; SMILES [H+]
Reaction SMILES (left to right): [H]C(=O)C1=CC=CC=C1O.O=O.[H]O[H]>>O=C([O-])C1=C(O)C=CC=C1.[H]OO[H].[H+]
Status: approved, chemically balanced.
Gene Ontology function: GO:0018488 aryl-aldehyde oxidase activity
Specific form of: an aromatic aldehyde + O2 + H2O = an aromatic carboxylate + H2O2 + H(+) (RHEA:18569)

Enzymes curated in Swiss-Prot (1 proteins, 1 organisms):
- Arabidopsis thaliana (Mouse-ear cress): AAO4, Aldehyde oxidase 4 (Q7G191; experimental; PMID:28188272)

Literature: PMID:28188272
